TRPS1 (transcriptional repressor GATA binding 1)
Homo sapiens, CollecTRI2

Regulator class: DNA-binding transcription factor
Content: signed links from curated resources and from text mining of abstracts (ExTRI2); counts in brackets are statements of an increase or a decrease

Activated targets (22):
- AKT1 (AKT serine/threonine kinase 1): ExTRI2; PMID 27466160
- ALPL (alkaline phosphatase, biomineralization associated): ExTRI2; PMID 25128529
- BCRP1 (BCR pseudogene 1): ExTRI2; PMID 32695669
- CDH1 (cadherin 1): ExTRI2 (5 up, 0 down); PMID 29471243, 25886207, 23469802
- CDH5 (cadherin 5): ExTRI2; PMID 34216368
- EPHA2 (EPH receptor A2): ExTRI2; PMID 34216368
- HDAC2 (histone deacetylase 2): ExTRI2; PMID 25277197, 30071870
- HDAC4 (histone deacetylase 4): ExTRI2; PMID 25277197
- HDAC9 (histone deacetylase 9): ExTRI2; PMID 25277197
- MGMT (O-6-methylguanine-DNA methyltransferase): ExTRI2 (3 up, 0 down); PMID 29601666
- MMP2 (matrix metallopeptidase 2): ExTRI2; PMID 34216368
- MMP9 (matrix metallopeptidase 9): ExTRI2; PMID 34216368
- NOG (noggin): ExTRI2 (2 up, 0 down); PMID 25514040
- PAX2 (paired box 2): ExTRI2; PMID 19820125
- PDE4D (phosphodiesterase 4D): ExTRI2; PMID 27466160
- PHOSPHO1 (phosphoethanolamine/phosphocholine phosphatase 1): ExTRI2; PMID 25128529
- PSAT1 (phosphoserine aminotransferase 1): ExTRI2; PMID 38212905
- SMAD7 (SMAD family member 7): ExTRI2; PMID 20507941
- SP7 (Sp7 transcription factor): ExTRI2; PMID 30691926
- VEGFA (vascular endothelial growth factor A): ExTRI2, NTNU Curated (6 up, 0 down); PMID 24595984, 34216368
- WNT5A (Wnt family member 5A): ExTRI2 (2 up, 0 down); PMID 31550480
- WT1 (WT1 transcription factor): ExTRI2; PMID 19820125

Repressed targets (26):
- PTHLH (parathyroid hormone like hormone): ExTRI2 (0 up, 5 down); PMID 18456591, 26183398, 19389374
- SERPINE1 (serpin family E member 1): ExTRI2; PMID 27849608
- PGR (progesterone receptor): ExTRI2; PMID 30203004
- SOX2 (SRY-box transcription factor 2): ExTRI2 (2 up, 4 down); PMID 30315105, 30712485, 36075559
- ZEB2 (zinc finger E-box binding homeobox 2): ExTRI2, GOA (0 up, 2 down); PMID 21673316, 21868360
- BCL2 (BCL2 apoptosis regulator): ExTRI2, GEREDB; PMID 17997399
- TP63 (tumor protein p63): ExTRI2 (0 up, 2 down); PMID 30563971
- TNFSF11 (TNF superfamily member 11): ExTRI2; PMID 37344459
- BGLAP (bone gamma-carboxyglutamate protein): ExTRI2, NTNU Curated (0 up, 2 down); PMID 19759027
- KLK3 (kallikrein related peptidase 3): ExTRI2, TRRUST, NTNU Curated (0 up, 5 down); PMID 14680804
- GATA1 (GATA binding protein 1): ExTRI2; PMID 17244685
- RUNX2 (RUNX family transcription factor 2): ExTRI2, TRRUST, NTNU Curated, DoRothEA_A (0 up, 6 down); PMID 16140555, 18424451, 36990068
- SOX9 (SRY-box transcription factor 9): ExTRI2, NTNU Curated (0 up, 4 down); PMID 23133399, 24709795, 25136899
- DSPP (dentin sialophosphoprotein): ExTRI2, NTNU Curated (1 up, 5 down); PMID 22508542, 25999324
- STAT3 (signal transducer and activator of transcription 3): ExTRI2, NTNU Curated (0 up, 6 down); PMID 17997399, 25136899, 36990068, 23451857
- RUNX1 (RUNX family transcription factor 1): ExTRI2, TFactS, Pavlidis2021 (0 up, 6 down); PMID 21122804, 17244685
- GDF5 (growth differentiation factor 5): ExTRI2, SIGNOR, GEREDB (0 up, 5 down); PMID 18363966
- VIM (vimentin): ExTRI2; PMID 25886207
- CCND1 (cyclin D1): ExTRI2, GEREDB (1 up, 1 down); PMID 17997399, 38212905, 34185441
- MUL1 (mitochondrial E3 ubiquitin protein ligase 1): ExTRI2; PMID 20507941
- SERPINB2 (serpin family B member 2): ExTRI2 (0 up, 2 down); PMID 33022456, 27849608
- SUZ12 (SUZ12 polycomb repressive complex 2 subunit): ExTRI2 (0 up, 3 down); PMID 29471243
- RNF111 (ring finger protein 111): ExTRI2 (0 up, 3 down); PMID 20507941, 21630221
- POU5F1 (POU class 5 homeobox 1): ExTRI2; PMID 30712485
- MIR221 (microRNA 221): ExTRI2 (0 up, 3 down); PMID 31569377, 24923882
- NR1H3 (nuclear receptor subfamily 1 group H member 3): ExTRI2; PMID 37943861

Targets with no sign in the literature, given a positive sign by the database's default rules (11):
- FGFR3 (fibroblast growth factor receptor 3): ExTRI2; PMID 32199934
- EXT1 (exostosin glycosyltransferase 1): GEREDB; PMID 9150732
- MYOG (myogenin): ExTRI2; PMID 37452493
- SRCIN1 (SRC kinase signaling inhibitor 1): ExTRI2; PMID 34185441
- IHH (Indian hedgehog signaling molecule): ExTRI2; PMID 18456591
- RAD21 (RAD21 cohesin complex component): ExTRI2; PMID 25899858
- ABCB1 (ATP binding cassette subfamily B member 1): ExTRI2, NTNU Curated; PMID 24491996, 37571901
- MIR1295A (microRNA 1295a): ExTRI2; PMID 33293831
- TP53BP1 (tumor protein p53 binding protein 1): ExTRI2; PMID 25277197
- YAP1 (Yes1 associated transcriptional regulator): ExTRI2; PMID 30082728
- PTH1R (parathyroid hormone 1 receptor): ExTRI2; PMID 18456591
